Yohimbine
Mus musculus, Comparative Toxicogenomics Database, MeSH D015016

Interactions in context:
- [Caffeine co-treated with coclaurine co-treated with aegeline co-treated with higenamine co-treated with Yohimbine co-treated with Hydrolyzable Tannins] results in increased expression of ABCB4 mRNA (PMID 28843594)
- [Caffeine co-treated with coclaurine co-treated with aegeline co-treated with higenamine co-treated with Yohimbine co-treated with Hydrolyzable Tannins] results in increased expression of ABCC2 mRNA (PMID 28843594)
- [Caffeine co-treated with coclaurine co-treated with aegeline co-treated with higenamine co-treated with Yohimbine co-treated with Hydrolyzable Tannins] results in increased expression of ABCC3 mRNA (PMID 28843594)
- Yohimbine binds to and results in decreased activity of ADRA2A protein (PMID 17666864)
- [Caffeine co-treated with coclaurine co-treated with aegeline co-treated with higenamine co-treated with Yohimbine co-treated with Hydrolyzable Tannins] results in increased expression of ALDOA mRNA (PMID 28843594)
- [Caffeine co-treated with coclaurine co-treated with aegeline co-treated with higenamine co-treated with Yohimbine co-treated with Hydrolyzable Tannins] results in increased expression of AVPR1A mRNA (PMID 28843594)
- [Caffeine co-treated with coclaurine co-treated with aegeline co-treated with higenamine co-treated with Yohimbine co-treated with Hydrolyzable Tannins] results in decreased expression of BHMT mRNA (PMID 28843594)
- [Caffeine co-treated with coclaurine co-treated with aegeline co-treated with higenamine co-treated with Yohimbine co-treated with Hydrolyzable Tannins] results in increased expression of CCNG1 mRNA (PMID 28843594)
- [Caffeine co-treated with coclaurine co-treated with aegeline co-treated with higenamine co-treated with Yohimbine co-treated with Hydrolyzable Tannins] results in increased expression of CD36 mRNA (PMID 28843594)
- [Caffeine co-treated with coclaurine co-treated with aegeline co-treated with higenamine co-treated with Yohimbine co-treated with Hydrolyzable Tannins] results in increased expression of CDC14B mRNA (PMID 28843594)
- [Caffeine co-treated with coclaurine co-treated with aegeline co-treated with higenamine co-treated with Yohimbine co-treated with Hydrolyzable Tannins] results in increased expression of CEMIP2 mRNA (PMID 28843594)
- [Caffeine co-treated with coclaurine co-treated with aegeline co-treated with higenamine co-treated with Yohimbine co-treated with Hydrolyzable Tannins] results in decreased expression of CXCL12 mRNA (PMID 28843594)
- [Caffeine co-treated with coclaurine co-treated with aegeline co-treated with higenamine co-treated with Yohimbine co-treated with Hydrolyzable Tannins] results in increased expression of CYP1A2 mRNA (PMID 28843594)
- [Caffeine co-treated with coclaurine co-treated with aegeline co-treated with higenamine co-treated with Yohimbine co-treated with Hydrolyzable Tannins] results in decreased expression of FASN mRNA (PMID 28843594)
- [Caffeine co-treated with coclaurine co-treated with aegeline co-treated with higenamine co-treated with Yohimbine co-treated with Hydrolyzable Tannins] results in increased expression of GCLC mRNA (PMID 28843594)
- [Caffeine co-treated with coclaurine co-treated with aegeline co-treated with higenamine co-treated with Yohimbine co-treated with Hydrolyzable Tannins] results in increased expression of GSR mRNA (PMID 28843594)
- [Yohimbine co-treated with Cocaine] affects the reaction [HTR2A protein results in increased susceptibility to 4-iodo-2,5-dimethoxyphenylisopropylamine] (PMID 8392199)
- [Caffeine co-treated with coclaurine co-treated with aegeline co-treated with higenamine co-treated with Yohimbine co-treated with Hydrolyzable Tannins] results in increased expression of LPL mRNA (PMID 28843594)
- [Caffeine co-treated with coclaurine co-treated with aegeline co-treated with higenamine co-treated with Yohimbine co-treated with Hydrolyzable Tannins] affects the expression of LSS mRNA (PMID 28843594)
- [Caffeine co-treated with coclaurine co-treated with aegeline co-treated with higenamine co-treated with Yohimbine co-treated with Hydrolyzable Tannins] results in decreased expression of MIR101A mRNA (PMID 28843594)
- [Caffeine co-treated with coclaurine co-treated with aegeline co-treated with higenamine co-treated with Yohimbine co-treated with Hydrolyzable Tannins] affects the expression of MIR122 mRNA (PMID 28843594)
- [Caffeine co-treated with coclaurine co-treated with aegeline co-treated with higenamine co-treated with Yohimbine co-treated with Hydrolyzable Tannins] results in decreased expression of MIR192 mRNA (PMID 28843594)
- [Caffeine co-treated with coclaurine co-treated with aegeline co-treated with higenamine co-treated with Yohimbine co-treated with Hydrolyzable Tannins] results in increased expression of MLXIPL mRNA (PMID 28843594)
- [Caffeine co-treated with coclaurine co-treated with aegeline co-treated with higenamine co-treated with Yohimbine co-treated with Hydrolyzable Tannins] results in increased expression of NQO1 mRNA (PMID 28843594)
- [Caffeine co-treated with coclaurine co-treated with aegeline co-treated with higenamine co-treated with Yohimbine co-treated with Hydrolyzable Tannins] results in increased expression of PLA2G12A mRNA (PMID 28843594)
- [Caffeine co-treated with coclaurine co-treated with aegeline co-treated with higenamine co-treated with Yohimbine co-treated with Hydrolyzable Tannins] results in decreased expression of SCD1 mRNA (PMID 28843594)
- [Caffeine co-treated with coclaurine co-treated with aegeline co-treated with higenamine co-treated with Yohimbine co-treated with Hydrolyzable Tannins] results in decreased expression of THRSP mRNA (PMID 28843594)
- [Caffeine co-treated with coclaurine co-treated with aegeline co-treated with higenamine co-treated with Yohimbine co-treated with Hydrolyzable Tannins] results in increased expression of TXNRD1 mRNA (PMID 28843594)

Effects on cell and tissue processes:
- Yohimbine promotes the reaction [Clonidine inhibits the reaction [Lidocaine results in decreased axo-dendritic transport]], in Ganglia, Spinal, Neurons, Cells, Cultured (PMID 18791189)
- Yohimbine inhibits the reaction [platycodin D results in decreased behavioral response to pain] (PMID 12357389)
- [Caffeine co-treated with coclaurine co-treated with aegeline co-treated with higenamine co-treated with Yohimbine co-treated with Hydrolyzable Tannins] results in decreased positive regulation of multicellular organism growth (PMID 28843594)
- [Caffeine co-treated with coclaurine co-treated with aegeline co-treated with higenamine co-treated with Yohimbine co-treated with Hydrolyzable Tannins] affects regulation of organ growth, in Liver (PMID 28843594)
- [Caffeine co-treated with coclaurine co-treated with aegeline co-treated with higenamine co-treated with Yohimbine co-treated with Hydrolyzable Tannins] affects regulation of organ growth, in Kidney (PMID 28843594)
- Yohimbine results in decreased response to organic substance, in Gastric Mucosa (PMID 32006539)
- [Yohimbine results in decreased response to organic substance] results in decreased susceptibility to [lupeol binds to stearic acid], in Gastric Mucosa (PMID 32006539)
